Organism: Homo sapiens

Regulation collected from pathway and interaction resources:
- SREBF1 (Sterol regulatory element-binding protein 1) induces transcription of [this gene product] [ENCODE-proximal, ExTRI, NTNU.Curated, ReMap, DoRothEA confidence D; PMID 10551787, 12145339, 16123160]
- CREB1 (Cyclic AMP-responsive element-binding protein 1) induces transcription of [this gene product] [ExTRI, NTNU.Curated; PMID 12145339, 16123160]
- EPAS1 (Endothelial PAS domain-containing protein 1) represses transcription of [this gene product] [ExTRI, NTNU.Curated; PMID 24353279]
- FOXO4 (Forkhead box protein O4) induces transcription of [this gene product] [ExTRI, NTNU.Curated; PMID 24353279]
- FOXP3 (Forkhead box protein P3) regulates transcription of [this gene product] [HTRIdb; PMID 20554955]
- RUNX2 (Runt-related transcription factor 2) induces transcription of [this gene product] [ExTRI, NTNU.Curated; PMID 19342447]
- SREBF2 (Sterol regulatory element-binding protein 2) induces transcription of [this gene product] [ENCODE-proximal, ExTRI, NTNU.Curated; PMID 24353279]

Intercellular roles and location: intracellular, receptor, transmembrane

Target: CYP51A1
Identifier: Q16850
Protein name: Lanosterol 14-alpha demethylase